SEED subsystem: Lipid A-Ara4N pathway ( Polymyxin resistance )

Gram-negative bacteria including Escherichia coli, Salmonella typhimurium, and Pseudomonas aeruginosa can modify the structure of lipid A in their outer membrane with 4-amino-4-deoxy-l-arabinose (Ara4N). Such modification results in resistance to cationic antimicrobial peptides of the innate immune system and antibiotics such as polymyxin.
The enzymes responsible for the synthesis of Ara4N precursors and its transfer to lipid A are encoded in the pmrHFIJKLM operon and the pmrE gene (pmr = Polymyxin resistance) (Gunn et al., 1998). These proteins are highly conserved in gram-negative bacteria such as E. coli and the human pathogens Pseudomonas aeruginosa, Burkolderia cepacia, Yersinia pestis, and all types of Salmonella (Ref.2).

=========== VARIANTS:===================================

1.0 - full set of Polymyxin resistance genes: pmrHFIJKLM operon + Ugd(pmrE gene)
2.0 - pmrHFIJKLM operon, no Ugd(pmrE gene)- UDP-glucose dehydrogenase (EC 1.1.1.22)
x -stands for the missing genes or incomplete pathway

=============INTRODUCTION:===================================

Nonpolar mutations of the individual proteins in the operon showed that all proteins, except pmrM, are essential for the addition of Ara4N to lipid A and polymyxin resistance, making them excellent potential targets for drug design.
In polymyxin-resistant E. coli and S. typhimurium, biosynthesis of the L-Ara4N moiety begins with oxidation of UDP-glucose to UDP-GlcUA. Next, the C-terminal domain of ArnA catalyzes the NAD+-dependent oxidative decarboxylation of UDP-GlcUA to yield UDP-4''-ketopentose, which is converted to UDP-L-Ara4N by ArnB. The N-terminal domain of ArnA uses N-10-formyltetrahydrofolate to convert UDP-L-Ara4N to UDP-L-Ara4FN. ArnC (a distant ortholog of dolichyl phosphate-mannose synthase) selectively transfers the L-Ara4FN residue of UDP-{beta}-L-Ara4FN to undecaprenyl phosphate, forming undecaprenyl phosphate-{alpha}-L-Ara4FN. The ArnD-dependent deformylation of this substance to undecaprenyl phosphate-{alpha}-L-Ara4N (which accumulates in polymyxin resistant mutants) likely occurs on the inner leaflet of the inner membrane and may prevent reversal of the ArnC reaction. After transport to the outer surface of the inner membrane, the membrane protein ArnT transfers the L-Ara4N moiety to lipid A.

======= Functional Roles:===================

- Ugd - UDP-glucose dehydrogenase (EC 1.1.1.22)
Conversion of UDP-Glucose into UDP-Glucuronic acid (UDP-GlcA) is catalyzed by the product of the pmrE gene, a well-characterized dehydrogenase

- ArnA (pmrI)- Polymyxin resistance bifunctional protein ArnA, formyltransferase/decarboxylase.
ArnA is a key enzyme in the lipid A modification pathway, and its deletion abolishes both the Ara4N-lipid A modification and polymyxin resistance.
ArnA is a bifunctional enzyme. The N-terminal 300 amino acids encode the transformylase activity, whereas the C-terminal 360 amino acids are responsible for the dehydrogenase activity. ArnA can catalyze (i) the NAD(+)-dependent decarboxylation of UDP-glucuronic acid to UDP-4-keto-arabinose and (ii) the N-10-formyltetrahydrofolate-dependent formylation of UDP-4-amino-4-deoxy-l-arabinose. It is shown that the NAD(+)-dependent decarboxylating activity is contained in the 360 amino acid C-terminal domain of ArnA. This domain is separable from the N-terminal fragment, and its activity is identical to that of the full-length enzyme. The crystal structure of the ArnA decarboxylase domain from E. coli confirms that the enzyme belongs to the short-chain dehydrogenase/reductase (SDR) family.
Both the transformylase and dehydrogenase activities catalyzed by ArnA are required for lipid A modification with Ara4N and polymyxin resistance (Breazeale et al., 2005). These activities can be physically separated by expressing the individual ArnA domains ( Ref. 2, 3 ).


- ArnB (pmrH) - UDP-4-amino-4-deoxy-L-arabinose--oxoglutarate aminotransferase (EC 2.6.1.-); Polymyxin resistance protein ArnB.
Lipid A modification with 4-amino-4-deoxy-L-arabinose; step 3. Catalyzes the conversion of UDP-4-keto-arabinose (UDP-Ara4O) to UDP-4-amino-4-deoxy-L-arabinose (UDP-L-Ara4N). The modified arabinose is attached to lipid A and is required for resistance to polymyxin and cationic antimicrobial peptides (Ref. 4).
Reaction:
UDP-4-amino-4-deoxy-L-arabinose + 2-oxoglutarate = UDP-beta-(L-threo-pentapyranosyl-4''-ulose) + glutamate.

- ArnC ((pmrF) - Polymyxin resistance protein ArnC, glycosyl transferase (EC 2.4.-.-) - (a distant ortholog of dolichyl phosphate-mannose synthase) selectively transfers the L-Ara4FN residue of UDP-{beta}-L-Ara4FN (magenta rectangle) to undecaprenyl phosphate, forming undecaprenyl phosphate-{alpha}-L-Ara4FN.

- ArnD - the ArnD-dependent deformylation of this substance to undecaprenyl phosphate-{alpha}-L-Ara4N (which accumulates in polymyxin resistant mutants)) likely occurs on the inner leaflet of the inner membrane and may prevent reversal of the ArnC reaction. After transport to the outer surface of the inner membrane, the membrane protein ArnT transfers the L-Ara4N moiety to lipid A.

- ArnT (pmrK)- Polymyxin resistance protein ArnT, undecaprenyl phosphate-alpha-L-Ara4N transferase (Melittin resistance protein pqaB) - Catalyzes the transfer of the L-Ara4N moiety of the glycolipid undecaprenyl phosphate-alpha-L-Ara4N to lipid A. The modified arabinose is attached to lipid A and is required for resistance to polymyxin and cationic antimicrobial peptides.

Additional enzymes in the pmrHFIJKLM operon have been proposed to deformylate undecaprenyl-P-Ara4FN and complete the transfer of Ara4N to lipid A. However, their activity has not yet been demonstrated in vitro.

=============REFERENCES:========================

1. Raetz CR, Whitfield C. Lipopolysaccharide endotoxins. Annu Rev Biochem. 2002;71:635-700. Epub 2001 Nov 9. Review.PMID: 12045108

2. Gatzeva-Topalova PZ, May AP, Sousa MC. Structure and mechanism of ArnA: conformational change implies ordered dehydrogenase mechanism in key enzyme for polymyxin resistance.
Structure (Camb). 2005 Jun;13(6):929-42.

3. Breazeale et al., 2005 S.D. Breazeale, A.A. Ribeiro, A.L. McClerren and C.R.H. Raetz, A formyltransferase required for polymyxin resistance in Escherichia coli and the modification of lipid A with 4-Amino-4-deoxy-L-arabinose. Identification and function of UDP-4-deoxy-4-formamido-L-arabinose, J. Biol. Chem. 280 (2005), pp. 1415414167.

4. Breazeale SD; Ribeiro AA; Raetz CRH. Origin of lipid A species modified with 4-amino-4-deoxy-L-arabinose in polymyxin-resistant mutants of Escherichia coli. An aminotransferase (ArnB) that generates UDP-4-deoxyl-L-arabinose. 2003, J. Biol. Chem., 278, 24731-24739

Literature:
Lipopolysaccharide endotoxins. Raetz CR Annual review of biochemistry 2002, PMID 12045108